Possible Homo sapiens genes, matched automatically to the figure's text: NF2, AMOT, RHO, SCRIB, MST1, LATS1, LATS2, JAG1, NOTCH2

Caption: A. The Hippo pathway (mammalian) consists of the core components STK3 and STK4, SAV, LATS1 and 2, MOB1A and B, YAP, TAZ, and TEAD. Upon activation of the canonical Hippo pathway, STK3/4 phosphorylates and activates Lats1/2, which subsequently phosphorylates cytoplasmic Yap. During homeostasis, Hippo signaling is ON resulting in Yap phosphorylation (S112 in mice, S127 in humans) causing 14-3-3 binding and cytoplasmic sequestration. Phosphorylation of Yap can also lead to proteasomal degradation. When Hippo is off, YAP (in the unphosphorylated for) translocates to the nucleus and binds to the TEAD family of transcription factors, leading to the transcription of genes involved in cell survival, growth, and proliferation. Proposed cell activities for each state are found beneath the gene in italics. Arrows indicate positive relationships, while bars indicate negative activity.B. YAP activity at various levels and for various time periods differentially modulates cell state and phenotype.C. Multiple physiologic and pathologic inputs modulate YAP activity. Mechanical stress, cell polarity, and cell density are all factors that have been shown to modulate Yap activity. Additionally, knowledge of these different states is communicated via various signaling modalities, including the aforementioned canonical Hippo pathway, the Wnt pathway, GPCRs, and changes in cytoskeletal tension.
Paper: Hippo Signaling in the Liver Regulates Organ Size, Cell Fate, and Carcinogenesis. Sachin Patel, et al. Gastroenterology. ;152(3):533-545. PMC5285449, F1
Pathway figure: Hippo Signaling in the Liver Regulates Organ Size, Cell Fate, and Carcinogenesis
